daunorubicin/doxorubicin transport system ATP-binding protein
KEGG ortholog K25141
Symbol: drrA

## Functional classification
  KEGG Orthology (KO) > Brite Hierarchies > Protein families: signaling and cellular processes > Transporters
  Transporters > ABC transporters, prokaryotic type > ABC-2 type and other transporters > Daunorubicin/doxorubicin transporter

## Cross-references
  COG: COG1131
  TC: 3.A.1.105.1

## References
  Guilfoile PG and Hutchinson CR. A bacterial analog of the mdr gene of mammalian tumor cells is present in Streptomyces peucetius, the producer of daunorubicin and doxorubicin. Proc Natl Acad Sci U S A 88:8553-7 (1991) PMID:1924314
